Automatic matches of the figure's words to Homo sapiens gene names (unchecked): SNHG6, HOXB-AS3, HNRNPA1, NEK2, PTBP1, CCAT2, SLC1A5

Caption: Alternative splicing and metabolism. A. PKM forms PKM1 and PKM2 isoforms via alternative splicing, wherein PTBP1, hnRNPA1, hnRNPA2, splicing factors are regulated by c-Myc and non-coding RNAs. B. PKM1 and PKM2 play a functional role in the glycolysis pathway, and lncRNA CCAT2 and miR23 affect the expression of KGA and GAC, thereby regulating the process of glutamine metabolism. NEK2, NIMA-related kinase 2; hnRNPA1, heterogeneous nuclear ribonucleoprotein A1; hnRNPA2, heterogeneous nuclear ribonucleoprotein A2; PTBP1, polypyrimidine tract binding protein 1; PKM1, pyruvate kinase M1; PKM2, pyruvate kinase M2; GLUT1, glucose transporter 1; SLC1A5, solute carrier family 1 member 5; GLS1, glutaminase 1; CFIM, cleavage factor I; KGA, glutaminase kidney isoform; GAC, glutaminase isoform C; PEP, phosphoenolpyruvate.
Paper: The role of alternative splicing in human cancer progression. Jiawei Ouyang, et al. Am J Cancer Res. 2021;11(10):4642-4667. PMC8569372, F6
Pathway figure: Alternative splicing in human cancer progression
